MIBiG BGC0003375: clavulyne A, clavulyne B, clavulyne C, clavulyne D  and 6 more

Organism: Streptomyces clavuligerus  ATCC 27064 (NCBI taxon 1901)
Biosynthetic class: PKS, Type I
Locus: CP027858, positions 6609209-6653174. Evidence linking the locus to the compound: Knock-out studies [doi:10.1021/acschembio.3c00281]
Annotation: completeness unknown, quality questionable.

Compounds
- clavulyne A: C23H26ClNO8 ; bioactivity: Cytotoxicity (tested, not observed); structure evidence: Mass spectrometry [doi:10.1021/acschembio.3c00281]; Other (RMN) [doi:10.1021/acschembio.3c00281]
- clavulyne B: C23H26ClNO8 ; bioactivity: Cytotoxicity (tested, not observed); structure evidence: Mass spectrometry [doi:10.1021/acschembio.3c00281]; Other (RMN) [doi:10.1021/acschembio.3c00281]
- clavulyne C: C24H30ClNO9 ; bioactivity: Cytotoxicity (tested, not observed); structure evidence: Mass spectrometry [doi:10.1021/acschembio.3c00281]; Other (RMN) [doi:10.1021/acschembio.3c00281]
- clavulyne D : C24H30ClNO9 ; bioactivity: Cytotoxicity (tested, not observed); structure evidence: Mass spectrometry [doi:10.1021/acschembio.3c00281]; Other (RMN) [doi:10.1021/acschembio.3c00281]
- clavulyne E : C23H27NO8; bioactivity: Cytotoxicity (tested, not observed); structure evidence: Mass spectrometry [doi:10.1021/acschembio.3c00281]
- clavulyne F : C23H26INO8; bioactivity: Cytotoxicity (tested, not observed); structure evidence: Mass spectrometry [doi:10.1021/acschembio.3c00281]
- clavulyne G : C23H26INO8 ; bioactivity: Cytotoxicity (tested, not observed); structure evidence: Mass spectrometry [doi:10.1021/acschembio.3c00281]
- clavulyne H : C23H27NO9; bioactivity: Cytotoxicity (tested, not observed); structure evidence: Mass spectrometry [doi:10.1021/acschembio.3c00281]
- clavulyne I : C22H29NO7 ; bioactivity: Cytotoxicity (tested, not observed); structure evidence: Mass spectrometry [doi:10.1021/acschembio.3c00281]
- clavulyne J: C22H28ClNO7 ; bioactivity: Cytotoxicity (tested, not observed); structure evidence: Mass spectrometry [doi:10.1021/acschembio.3c00281]

References: doi:10.1021/acschembio.3c00281